RHEA:19985: S-(hydroxymethyl)glutathione dehydrogenase

Enzyme classification: EC 1.1.1.284, S-(hydroxymethyl)glutathione dehydrogenase
Equation: S-(hydroxymethyl)glutathione + NAD(+) = S-formylglutathione + NADH + H(+)
Left side:
- S-(hydroxymethyl)glutathione [S-(hydroxymethyl)glutathione(1−)]: CHEBI:58758; formula C11H18N3O7S, charge -1; SMILES [NH3+][C@@H](CCC(=O)N[C@@H](CSCO)C(=O)NCC(=O)[O-])C(=O)[O-]
- NAD(+) [NAD(1−)]: CHEBI:57540; formula C21H26N7O14P2, charge -1; SMILES NC(=O)c1ccc[n+]([C@@H]2O[C@H](COP(=O)([O-])OP(=O)([O-])OC[C@H]3O[C@@H](n4cnc5c(N)ncnc54)[C@H](O)[C@@H]3O)[C@@H](O)[C@H]2O)c1
Right side:
- S-formylglutathione [S-formylglutathionate(1−)]: CHEBI:57688; formula C11H16N3O7S, charge -1; SMILES [NH3+][C@@H](CCC(=O)N[C@@H](CSC=O)C(=O)NCC(=O)[O-])C(=O)[O-]
- NADH [NADH(2−)]: CHEBI:57945; formula C21H27N7O14P2, charge -2; SMILES NC(=O)C1=CN([C@@H]2O[C@H](COP(=O)([O-])OP(=O)([O-])OC[C@H]3O[C@@H](n4cnc5c(N)ncnc54)[C@H](O)[C@@H]3O)[C@@H](O)[C@H]2O)C=CC1
- H(+) [hydron]: CHEBI:15378; formula H, charge 1; SMILES [H+]
Reaction SMILES (left to right): [NH3+][C@@H](CCC(=O)N[C@@H](CSCO)C(=O)NCC(=O)[O-])C(=O)[O-].NC(=O)C1=CC=C[N+]([C@@H]2O[C@H](COP(=O)([O-])OP(=O)([O-])OC[C@H]3O[C@@H](N4C=NC5=C4N=CN=C5N)[C@H](O)[C@@H]3O)[C@@H](O)[C@H]2O)=C1>>[NH3+][C@@H](CCC(=O)N[C@@H](CSC=O)C(=O)NCC(=O)[O-])C(=O)[O-].NC(=O)C1=CN([C@@H]2O[C@H](COP(=O)([O-])OP(=O)([O-])OC[C@H]3O[C@@H](N4C=NC5=C4N=CN=C5N)[C@H](O)[C@@H]3O)[C@@H](O)[C@H]2O)C=CC1.[H+]
Status: approved, chemically balanced.
Gene Ontology function: GO:0106322 S-(hydroxymethyl)glutathione dehydrogenase (NAD+) activity
Cross-references: Reactome R-HSA-5692237.2; EcoCyc RXN-2962; MetaCyc RXN-2962; KEGG R06983

Enzymes curated in Swiss-Prot (45 proteins, 43 organisms):
- Arabidopsis thaliana (Mouse-ear cress): ADH2, Alcohol dehydrogenase class-3 (Q96533; experimental; PMID:12913179, PMID:8944774)
- Drosophila melanogaster (Fruit fly): Fdh, Alcohol dehydrogenase class-3 (P46415; experimental; PMID:8197167)
- Escherichia coli (strain K12): frmA, S-(hydroxymethyl)glutathione dehydrogenase (P25437; experimental; PMID:1731906)
- Homo sapiens (Human): ADH5, Alcohol dehydrogenase class-3 (P11766; experimental; PMID:8460164)
- Pisum sativum (Garden pea) (Lathyrus oleraceus): Alcohol dehydrogenase class-3 (P80572; experimental; PMID:8643621)
- Aspergillus flavus (strain ATCC 200026 / FGSC A1120 / IAM 13836 / NRRL 3357 / JCM 12722 / SRRC 167): FDH1, S-(hydroxymethyl)glutathione dehydrogenase (P9WEE4; by similarity)
- Aspergillus oryzae (strain ATCC 42149 / RIB 40) (Yellow koji mold): FDH1, S-(hydroxymethyl)glutathione dehydrogenase (P0CL53; by similarity)
- Bos taurus (Bovine): ADH5, Alcohol dehydrogenase class-3 (Q3ZC42; by similarity)
- Caenorhabditis elegans: adh-5, Alcohol dehydrogenase class-3 (Q17335; by similarity)
- Candida maltosa (Yeast): FDH1, S-(hydroxymethyl)glutathione dehydrogenase (Q06099; by similarity)
- Cereibacter sphaeroides (strain ATCC 17023 / DSM 158 / JCM 6121 / CCUG 31486 / LMG 2827 / NBRC 12203 / NCIMB 8253 / ATH 2.4.1.) (Rhodobacter sphaeroides): adhI, Alcohol dehydrogenase class-3 (P72324)
- Dictyostelium discoideum (Social amoeba): adh5, Alcohol dehydrogenase class-3 (Q54TC2; by similarity)
- Equus caballus (Horse): ADH5, Alcohol dehydrogenase class-3 (P19854; by similarity)
- Escherichia coli (strain ATCC 8739 / DSM 1576 / NBRC 3972 / NCIMB 8545 / WDCM 00012 / Crooks): frmA, S-(hydroxymethyl)glutathione dehydrogenase (B1J085; by similarity)
- Escherichia coli (strain SMS-3-5 / SECEC): frmA, S-(hydroxymethyl)glutathione dehydrogenase (B1LIP1; by similarity)
- Escherichia coli (strain UTI89 / UPEC): frmA, S-(hydroxymethyl)glutathione dehydrogenase (Q1RFI7; by similarity)
- Escherichia coli O139:H28 (strain E24377A / ETEC): frmA, S-(hydroxymethyl)glutathione dehydrogenase (A7ZIA4; by similarity)
- Escherichia coli O157:H7: frmA, S-(hydroxymethyl)glutathione dehydrogenase (Q8X5J4; by similarity)
- Escherichia coli O1:K1 / APEC: frmA, S-(hydroxymethyl)glutathione dehydrogenase (A1A835; by similarity)
- Escherichia coli O6:H1 (strain CFT073 / ATCC 700928 / UPEC): frmA, S-(hydroxymethyl)glutathione dehydrogenase (Q8FKG1; by similarity)
- Escherichia coli O6:K15:H31 (strain 536 / UPEC): frmA, S-(hydroxymethyl)glutathione dehydrogenase (Q0TKS7; by similarity)
- Escherichia coli O9:H4 (strain HS): frmA, S-(hydroxymethyl)glutathione dehydrogenase (A7ZX04; by similarity)
- Gadus morhua (Atlantic cod): Alcohol dehydrogenase class-3 chain H (P81600; by similarity); Alcohol dehydrogenase class-3 chain L (P81601; by similarity)
- Haemophilus influenzae (strain ATCC 51907 / DSM 11121 / KW20 / Rd): frmA, S-(hydroxymethyl)glutathione dehydrogenase (P44557; by similarity)
- Komagataella pastoris (Yeast) (Pichia pastoris): FLD1, S-(hydroxymethyl)glutathione dehydrogenase (O74685; by similarity)
- Methylobacter marinus: fdh, S-(hydroxymethyl)glutathione dehydrogenase (P47734; by similarity)
- Mus musculus (Mouse): Adh5, Alcohol dehydrogenase class-3 (P28474; by similarity)
- Myxine glutinosa (Atlantic hagfish): Alcohol dehydrogenase class-3 (P80360; by similarity)
- Octopus vulgaris (Common octopus): OCTVUL_1B012658, Alcohol dehydrogenase class-3 (P81431; by similarity)
- Oryctolagus cuniculus (Rabbit): ADH5, Alcohol dehydrogenase class-3 (O19053; by similarity)
- Oryza sativa subsp. indica (Rice): ADHIII, Alcohol dehydrogenase class-3 (A2XAZ3; by similarity)
- Oryza sativa subsp. japonica (Rice): Os02g0815500, Alcohol dehydrogenase class-3 (Q0DWH1; by similarity)
- Paracoccus denitrificans: flhA, S-(hydroxymethyl)glutathione dehydrogenase (P45382; by similarity)
- Photobacterium damsela subsp. piscicida (Pasteurella piscicida): frmA, S-(hydroxymethyl)glutathione dehydrogenase (P39450; by similarity)
- Rattus norvegicus (Rat): Adh5, Alcohol dehydrogenase class-3 (P12711; by similarity)
- Saara hardwickii (Indian spiny-tailed lizard) (Uromastyx hardwickii): Alcohol dehydrogenase class-3 (P80467; by similarity)
- Saccharomyces cerevisiae (strain ATCC 204508 / S288c) (Baker's yeast): SFA1, S-(hydroxymethyl)glutathione dehydrogenase (P32771; by similarity)
- Schizosaccharomyces pombe (strain 972 / ATCC 24843) (Fission yeast): SPCC13B11.04c, Putative S-(hydroxymethyl)glutathione dehydrogenase 2 (O74540; by similarity); SPBC1539.07c, Probable S-(hydroxymethyl)glutathione dehydrogenase 1 (P78870; by similarity)
- Scyliorhinus canicula (Small-spotted catshark) (Squalus canicula): Alcohol dehydrogenase class-3 (P86884; by similarity)
- Shigella sonnei (strain Ss046): frmA, S-(hydroxymethyl)glutathione dehydrogenase (Q3Z550; by similarity)
- Sparus aurata (Gilthead sea bream): Alcohol dehydrogenase class-3 (P79896; by similarity)
- Synechocystis sp. (strain ATCC 27184 / PCC 6803 / Kazusa): frmA, S-(hydroxymethyl)glutathione dehydrogenase (P73138; by similarity)
- Zea mays (Maize): FDH, Alcohol dehydrogenase class-3 (P93629; by similarity)

Literature: PMID:7798140, PMID:8631716, PMID:10978156, PMID:11260719
